# DTL
Type: protein
Organism: Homo sapiens
Identifier: Q9NZJ0
Protein name: Denticleless protein homolog

Targets:
DTL up-regulates Cullin4-RBX1-DDB1 (complex) by binding. PMID 27906959
DTL up-regulates the activity of Cullin4-RBX1-DDB1 (complex) by binding. PMID 24962565
DTL destabilizes SDE2 by binding. PMID 27906959
DTL destabilizes TDG by binding. PMID 24962565